Candidate Homo sapiens genes, from OCR of the figure and alias matching: GAS5, LIFR-AS1, NEAT1, MIR1271, MIRLET7BHG, MIR224, SMO, SUFU, HOTAIR, MIR636, LINC01123, BCAR4, LINC01106, HHIP-AS1, TUG1, LINC-PINT, MIR205HG, LINC01426

Caption: Noncoding RNAs related to the hedgehog pathway in cancer. The five main components of the Hh signaling are Hh, Ptch, Smo, Sufu, and Gli. The ncRNAs introduced in this review include circRNA, microRNA, lncRNA and snRNA. This diagram briefly describes the interaction between ncRNAs and five core components, with the representatives in the pentagram region associated with other Hh-related target genes
Paper: Noncoding RNAs related to the hedgehog pathway in cancer: clinical implications and future perspectives. Jia Song, et al. Mol Cancer. 2022;21:115. PMC9112456, F3
Pathway figure: Noncoding RNAs related to the hedgehog pathway in cancer: clinical implications and future perspectives
